MNXR110200: menth-8-en-2-ol:NAD+ oxidoreductase

Reaction: NADH + (1S,4S)-dihydrocarvone + H(+) = (1S,2S,4S)-dihydrocarveol + NAD(+)
Mass and charge balanced.
Compounds:
- NADH (MNXM10; chebi:57945), C21H27N7O14P2, charge -2, SMILES NC(=O)C1=CN([C@@H]2O[C@H](COP(=O)([O-])OP(=O)([O-])OC[C@H]3O[C@@H](N4C=NC5=C4N=CN=C5N)[C@H](O)[C@@H]3O)[C@@H](O)[C@H]2O)C=CC1
- (1S,4S)-dihydrocarvone (MNXM1864; chebi:168), C10H16O, charge 0, SMILES C=C(C)[C@H]1CC[C@H](C)C(=O)C1
- H(+) (MNXM1; mnx:PROTON), H, charge 1, SMILES [H+]
- (1S,2S,4S)-dihydrocarveol (MNXM4908; chebi:50235), C10H18O, charge 0, SMILES C=C(C)[C@H]1CC[C@H](C)[C@@H](O)C1
- NAD(+) (MNXM8; chebi:57540), C21H26N7O14P2, charge -1, SMILES NC(=O)C1=CC=C[N+]([C@@H]2O[C@H](COP(=O)([O-])OP(=O)([O-])OC[C@H]3O[C@@H](N4C=NC5=C4N=CN=C5N)[C@H](O)[C@@H]3O)[C@@H](O)[C@H]2O)=C1
EC numbers: 1.1.1.296 (dihydrocarveol dehydrogenase)

The same reaction in each source database:
- KEGG R06383 (menth-8-en-2-ol:NAD+ oxidoreductase): (1S,2S,4S)-Dihydrocarveol + NAD+ <=> (1S,4S)-Dihydrocarvone + NADH + H+
- MetaCyc RXN-9429 ((1S,2S,4S)-dihydrocarveol dehydrogenase): (+)-dihydrocarveol + NAD+ => (-)-dihydrocarvone + NADH + H+
- Rhea 32395: (1S,2S,4S)-dihydrocarveol + NAD(+) = (1S,4S)-dihydrocarvone + NADH + H(+)
- ModelSEED rxn39699 (menth-8-en-2-ol:NAD+ oxidoreductase): NAD + (1S,2S,4S)-Dihydrocarveol = NADH + H+ + (1S,4S)-Dihydrocarvone
